Organism: Homo sapiens
EC: 1.11.1.9
Copies in the complex: 4

## Reactions catalysed
2 Glutathione + Hydrogen peroxide => Oxidized glutathione + 2 Water
15(S)-HPETE + 2 Glutathione => 15(S)-HETE + Oxidized glutathione + Water
2 Glutathione + 5-HPETE => Oxidized glutathione + 5-HETE + Water

## Function
Protects the hemoglobin in erythrocytes from oxidative breakdown.

Enzyme or complex: Glutathione peroxidase 1 (GPX1, UniProt P07203)